Relations between molecules in a Homo sapiens pathway from PathBank.
Pathway Commons derived these pairs by rule from the database's reactions. Any PMIDs belong to those reactions, and may not test the pair.

Found in complexes with one another: FADD, RIPK1, TNF, TNFRSF1A, TNFRSF1B, TRADD, TRAF6 [PMID 8612133, 8943045, 12796506, 14681455, 16537970, 20005846 and 3 more].
Found in complexes with one another: IL1A, IL1R1, IRAK1, MYD88, TRAF6 [PMID 10465784, 12217523, 12496252, 12620219, 15561601].
Found in complexes with one another: IRAK1, MYD88, TLR4, TRAF6 [PMID 12217523].
Found in complexes with one another: CAMKK1, CAMKK2, IL1A, NCOA3, TNF.
Found in complexes with one another: CHUK, IKBKB, IKBKG [PMID 9346485, 9751059, 9751060, 10893415, 11057907, 11971985 and 10 more].
Found in complexes with one another: CHUK, MAP3K1, MAP3K14 [PMID 9346485, 9751059, 14743216].
Found in complexes with one another: NFKB1, NFKBIA, RELA, UBC [PMID 9135156, 9556555, 9738011, 9751059, 11973130, 12620219 and 6 more].
Found in complexes with one another: MAP3K7, TAB1 [PMID 11460167, 12242293, 12620219, 14687659, 14743216, 15733830 and 2 more].
Each of CAMKK1, CAMKK2 interacts with RELA.
CHUK interacts with FADD [PMID 30561431]; IKBKB [PMID 9346241, 9346484, 9346485, 9721103, 9751060, 9914500 and 40 more]; IKBKG [PMID 9751060, 10733566, 10968790, 10980203, 11057907, 11080499 and 67 more]; IL1A, IL1R1, MYD88, TAB1, TLR4; IRAK1 [PMID 11096118, 18180283]; MAP3K14 [PMID 9244310, 9346485, 9520446, 10094049, 10887201, 11278268 and 14 more]; MAP3K1 [PMID 9689078, 9819420, 16286467]; MAP3K7 [PMID 9742107, 10094049, 10187861, 12547194, 16893890, 20200282 and 4 more]; NFKB1 [PMID 10469655, 11976329, 14743216, 25609649, 35271311]; NFKBIA [PMID 9244310, 9252186, 9346485, 9520446, 9689078, 9721103 and 51 more]; RELA [PMID 8246997, 12842894, 14743216, 15489227, 15494311, 15808510 and 9 more]; RIPK1 [PMID 10980203, 29955050]; TNFRSF1A [PMID 10755617, 18949366, 19150425, 21724995, 30420664]; TNFRSF1B [PMID 19287455]; TNF [PMID 20005846, 27307491, 27545878]; TRADD [PMID 10980203]; TRAF6 [PMID 15836773, 36098982].
FADD interacts with MAP3K1, MAP3K14.
IKBKB interacts with MAP3K14 [PMID 9346485, 9520446, 10195894, 10733566, 11278268, 14743216 and 6 more]; MAP3K1 [PMID 9819420, 11057907, 16286467]; NFKB1 [PMID 10469655, 11158290, 11976329, 14743216, 22536447, 25241761 and 2 more]; NFKBIA [PMID 9346485, 9520446, 9689078, 9721103, 9751059, 9891086 and 63 more]; RELA [PMID 10521409, 12842894, 14743216, 15489227, 15494311, 16046471 and 7 more].
IKBKG interacts with MAP3K14 [PMID 9927690, 14743216, 28514442, 30833792, 31980649, 32707033 and 1 more]; MAP3K1 [PMID 18635759]; NFKB1 [PMID 14743216, 15043934, 25609649, 27609421, 35140242, 35271311]; NFKBIA [PMID 11064457, 11830587, 14743216, 15218148, 15670770, 15749833 and 18 more]; RELA [PMID 14743216, 18519641, 35271311, 36398858].
IL1A interacts with MAP3K1, MAP3K14, MAP3K7, RELA, TAB1.
IL1R1 interacts with MAP3K14 [PMID 16286467]; MAP3K1, MAP3K7, TAB1.
IRAK1 interacts with MAP3K1, MAP3K14; MAP3K7 [PMID 12242293, 17197697, 18180283, 19026643, 23244239, 35785771]; TAB1 [PMID 12242293, 14743216].
MAP3K1 interacts with MAP3K7 [PMID 18635759]; MYD88, TLR4, TNF, TNFRSF1A, TNFRSF1B, TRADD, TRAF6; RIPK1 [PMID 11369754]; TAB1 [PMID 25260751].
MAP3K14 interacts with MAP3K7 [PMID 10094049, 10807933]; MYD88, TAB1, TLR4, TNF, TNFRSF1A, TNFRSF1B, TRADD; RIPK1 [PMID 11116146, 35165513]; TRAF6 [PMID 9275204, 10921914, 11278268, 16286467, 25241761].
MAP3K7 interacts with MYD88 [PMID 19898473]; TRAF6 [PMID 10094049, 10882101, 10921914, 11259596, 11518704, 11809792 and 32 more].
MYD88 interacts with TAB1.
NCOA3 interacts with RELA [PMID 15383283, 15808510, 16331275, 16456540].
NFKB1 interacts with NFKBIA [PMID 7739549, 7891711, 8631829, 8887676, 9135156, 9426183 and 30 more]; RELA [PMID 2050119, 8139561, 8255759, 8413211, 8798655, 9250404 and 49 more]; UBC.
NFKBIA interacts with RELA [PMID 7628694, 7739549, 7878004, 8139561, 8657102, 8887627 and 78 more]; UBC [PMID 17206147, 17318178, 18539148, 18723677, 24509793].
RELA interacts with TNF [PMID 25712342]; UBC [PMID 17183367, 19262565, 19270718, 19322197, 25486460].
TAB1 interacts with TRAF6 [PMID 10094049, 10882101, 11518704, 11847341, 12242293, 19112497 and 3 more].

Genes (26): CAMKK1, CAMKK2, CHUK, FADD, IKBKB, IKBKG, IL1A, IL1R1, IRAK1, MAP3K1, MAP3K14, MAP3K7, MYD88, NCOA3, NFKB1, NFKBIA, RELA, RIPK1, TAB1, TLR4, TNF, TNFRSF1A, TNFRSF1B, TRADD, TRAF6, UBC

Pathway: NF-kB Signaling Pathway